Pathway figure: Proangiogenic mechanisms activated in the omentum during transcoelomic EOC metastasis in the presence of anti-VEGF therapy
Paper: Epithelial Ovarian Cancer-Induced Angiogenic Phenotype of Human Omental Microvascular Endothelial Cells May Occur Independently of VEGF Signaling. Boleslaw K Winiarski, et al. Transl Oncol. 2013 Dec;6(6):703-714. PMC3890705, F6
Possible Homo sapiens genes, matched automatically to the figure's text: PF4, HGF, VEGFA, CXCL16, TIMP1, MMP9, IGFBP7, IGFBP2

Caption: Potential proangiogenic mechanisms activated in the omentum during transcoelomic EOC metastasis in the presence of anti-VEGF therapy. Malignant ovarian cancer cells create aggregates as a result of an adaptive metastatic process. Once omental implantation is established, the micrometastasis starts to secrete proinvasive factors. This leads to a “switching” of the omental microvasculature toward a proangiogenic phenotype. Secreted proteases and protease inhibitors [MMPs, CD and CL, urokinase (uPA), and PAI-1] interplay to remodel the ECM allowing the omental ECs to migrate, whereas cancer-derived VEGF and HGF promote vascularization. In the presence of anti-VEGF therapy (selective inhibition of the VEGFA proangiogenic pathway; represented by SU5416 = Semaxanib), c-Met signaling may be favored, contributing to the omental angioarchitecture. IGFBP-7 and IGFBP-2 intensify the EC angiogenic response, potentially facilitating the formation of functional tumor vasculature and EC recruitment, respectively. Furthermore, cancer-secreted chemokines (PF4 and CXCL16) fuel protumorigenic inflammatory responses in the malignant omentum caused by the migration of distinct proangiogenic cell populations. Therefore, the presence of anti-VEGF therapy may amplify the impact of alternative proangiogenic transducers, e.g., c-Met in concert with supportive factors such as cathepsins, MMPs, chemokines, and IGFBPs, possibly explaining the poor efficacy of anti-VEGFA therapies in ovarian cancer patients with transcoelomic omental metastasis.
